Drug group: Etidronic acid
KEGG drug group DG00780

## Class
- Musculo-skeletal system agent
- DG03232  Osteoporosis agent
- DG01600  Bisphosphonate

## Members
- D02373  Etidronic acid (USAN/INN)
- D00314  Etidronate disodium (JP18/USP)  <JP>

## Comment
- ATC code: M05BA01
